A drug

Properties
- Formula: C26H27ClN2O
- Exact mass: 418.1812
- Mol weight: 418.96

Efficacy
- Antidepressant, Serotonin-noradrenaline reuptake inhibitor (SNRI)

Targets
- SLC6A4 (HTT)
- SLC6A2 (NAT1)

Pathways of the targets
- Synaptic vesicle cycle (hsa04721)
- Serotonergic synapse (hsa04726)

Class
- Neuropsychiatric agent
- DG01730  Non-selective monoamine reuptake inhibitor
- DG01728  Tricyclic antidepressant

Name of this drug: Lofepramine (INN)
KEGG drug D08140

Classification
- Anatomical Therapeutic Chemical (ATC) classification > N NERVOUS SYSTEM > N06 PSYCHOANALEPTICS > N06A ANTIDEPRESSANTS > N06AA Non-selective monoamine reuptake inhibitors > N06AA07 Lofepramine
- Drug groups > Neuropsychiatric agent > DG01730  Non-selective monoamine reuptake inhibitor > DG00932  Lofepramine
- Drug groups > Neuropsychiatric agent > DG01728  Tricyclic antidepressant > DG00932  Lofepramine
- Target-based classification of drugs > Transporters > Solute carrier family > SLC6 > SLC6A2 (NAT1)
- Target-based classification of drugs > Transporters > Solute carrier family > SLC6 > SLC6A4 (HTT)

Comment
- ATC code: N06AA07
- Chemical structure group: DG00932

Cross-references
- CAS: 23047-25-8
- PubChem: 96024830
- LigandBox: D08140
- NIKKAJI: J11.465K
